Caption: Schematic diagram for apoptosis induced by KRG extract.
Paper: Korean Red Ginseng Extract Increases Apoptosis by Activation of the Noxa Pathway in Colorectal Cancer. Yoon A. Jeong, et al. Nutrients. 2019 Sep;11(9):2026. PMC6770724, Figure 5
Pathway figure: Schematic diagram for apoptosis induced by KRG extract
